Possible Caenorhabditis elegans genes, matched automatically to the figure's text: atl-1, cep-1, egl-1

Caption: A model for ATL-1 activation in response to replication fork stalling and following processing of DSBs. (A) RPA-ssDNA complexes generated following replication fork pausing/stalling following hydroxyurea (HU) treatment recruit ATL-1. ATL-1 and RAD-5/CLK-2 are both required to stabilize stalled replication forks and to activate the S-phase checkpoint to transiently arrest the cell cycle to provide time to restart DNA synthesis. (B) MRE-11 is recruited to DSBs generated following IR-treatment. Once recruited, MRE-11 is believed to recruit ATM-1 based on studies in mammalian cells and also regulates DSB processing. RPA-ssDNA complexes generated by DSB resection recruit ATL-1. Together, ATL-1, RAD-5/CLK-2 and ATM-1 cooperate to induce cell cycle arrest or apoptosis via the cep-1/egl-1 pathway.
Paper: Distinct modes of ATR activation after replication stress and DNA double-strand breaks in Caenorhabditis elegans. Tatiana Garcia-Muse, et al. EMBO J. 2005 Dec 21;24(24):4345-4355. PMC1356337, F6
Pathway figure: A model for ATL-1 activation in response to replication fork stalling and following processing of DSBs
